Equation: [LarE protein]-L-cysteine + pyridinium-3-carboxylate-5-thiocarboxylate mononucleotide + ATP = pyridinium-3,5-bisthiocarboxylate mononucleotide + [LarE protein]-dehydroalanine + AMP + diphosphate + H(+)
Left side:
- [LarE protein]-L-cysteine: GENERIC:13982; reactive part L-cysteine residue (CHEBI:29950)
- pyridinium-3-carboxylate-5-thiocarboxylate mononucleotide [pyridinium-3-carboxylate-5-thiocarboxylate mononucleotide(3−)]: CHEBI:138330; formula C12H11NO10PS, charge -3; SMILES O=C([O-])c1cc(C(=O)[S-])c[n+]([C@@H]2O[C@H](COP(=O)([O-])[O-])[C@@H](O)[C@H]2O)c1
- ATP [ATP(4−)]: CHEBI:30616; formula C10H12N5O13P3, charge -4; SMILES Nc1ncnc2c1ncn2[C@@H]1O[C@H](COP(=O)([O-])OP(=O)([O-])OP(=O)([O-])[O-])[C@@H](O)[C@H]1O
Right side:
- pyridinium-3,5-bisthiocarboxylate mononucleotide [pyridinium-3,5-bisthiocarboxylate mononucleotide(3−)]: CHEBI:137372; formula C12H11NO9PS2, charge -3; SMILES O=C([S-])c1cc(C(=O)[S-])c[n+]([C@@H]2O[C@H](COP(=O)([O-])[O-])[C@@H](O)[C@H]2O)c1
- [LarE protein]-dehydroalanine: GENERIC:13985; reactive part dehydroalanine residue (CHEBI:90873)
- AMP [adenosine 5'-monophosphate(2−)]: CHEBI:456215; formula C10H12N5O7P, charge -2; SMILES Nc1ncnc2c1ncn2[C@@H]1O[C@H](COP(=O)([O-])[O-])[C@@H](O)[C@H]1O
- diphosphate [diphosphate(3−)]: CHEBI:33019; formula HO7P2, charge -3; SMILES O=P([O-])([O-])OP(=O)([O-])O
- H(+) [hydron]: CHEBI:15378; formula H, charge 1; SMILES [H+]
Reaction SMILES (left to right): *N[C@@H](CS)C(*)=O.O=C([O-])C1=C[N+]([C@@H]2O[C@H](COP(=O)([O-])[O-])[C@@H](O)[C@H]2O)=CC(C(=O)[S-])=C1.NC1=NC=NC2=C1N=CN2[C@@H]1O[C@H](COP(=O)([O-])OP(=O)([O-])OP(=O)([O-])[O-])[C@@H](O)[C@H]1O>>O=C([S-])C1=CC(C(=O)[S-])=C[N+]([C@@H]2O[C@H](COP(=O)([O-])[O-])[C@@H](O)[C@H]2O)=C1.*NC(=C)C(*)=O.NC1=NC=NC2=C1N=CN2[C@@H]1O[C@H](COP(=O)([O-])[O-])[C@@H](O)[C@H]1O.O=P([O-])([O-])OP(=O)([O-])O.[H+]
Status: approved, chemically balanced.

Enzymes curated in Swiss-Prot (1 proteins, 1 organisms):
- Lactiplantibacillus plantarum (strain ATCC BAA-793 / NCIMB 8826 / WCFS1) (Lactobacillus plantarum): larE (F9UST4; experimental; PMID:27114550)

Literature: PMID:27114550

Enzyme classification: EC 4.4.1.37, intrinsic cysteine-dependent pyridinium-3,5-bisthiocarboxylic acid mononucleotide synthase
Cross-references: MetaCyc RXN-19050
Comment: Multi-step reaction: RHEA:54772 + RHEA:54776 + RHEA:54780
Rhea entry RHEA:54892.
